Pathway figure: Chinese herbal medicines inhibit the activation of the HIF-1 pathway in cancer treatment through different targets
Paper: Dual Effects of Chinese Herbal Medicines on Angiogenesis in Cancer and Ischemic Stroke Treatments: Role of HIF-1 Network. Ming Hong, et al. Front Pharmacol. 2019;10:696. PMC6606950, F3
Possible Homo sapiens genes, matched automatically to the figure's text: PZP, PTEN, MTOR, TRAF6, STAT3
